# protein-N(pi)-phosphohistidine:lactose 6-phosphotransferase
KEGG reaction R04393

Equation
Protein N(pi)-phospho-L-histidine + Lactose <=> Protein histidine + Lactose 6'-phosphate

Compounds
* Lactose (C00243, C12H22O11)
* Protein histidine (C00615, C7H8N4O2R2)
* Protein N(pi)-phospho-L-histidine (C04261, C7H9N4O5PR2)
* Lactose 6'-phosphate (C05396, C12H23O14P)

Substrate-product pairs
* Lactose / Lactose 6'-phosphate (RC00017)
* Protein histidine / Protein N(pi)-phospho-L-histidine (RC03206)

Pathways
* Galactose metabolism (map00052)
* Metabolic pathways (map01100)

Enzymes
* protein-Npi-phosphohistidine---lactose phosphotransferase (EC 2.7.1.207)

Orthologs
* lactose PTS system EIIA component (lacF, K02786)
* lactose PTS system EIICB component (lacE, K02788)

Comment
* Same as: R06237

Cross-references
* RHEA: 42403
